type IV protein arginine methyltransferase
EC 2.1.1.322
Class: Transferases > Transferring one-carbon groups > Methyltransferases
Systematic name: S-adenosyl-L-methionine:[protein]-L-arginine N-methyltransferase ([protein]-N5-methyl-L-arginine-forming)
Also called: RMT2 (gene name)

Reaction
* S-adenosyl-L-methionine + [protein]-L-arginine = S-adenosyl-L-homocysteine + [protein]-N5-methyl-L-arginine

Reactions in KEGG
* S-Adenosyl-L-methionine + Protein-L-arginine <=> S-Adenosyl-L-homocysteine + Protein N5-methyl-L-arginine (R11221)

Substrates
* S-adenosyl-L-methionine; [protein]-L-arginine

Products
* S-adenosyl-L-homocysteine; [protein]-N5-methyl-L-arginine

Comment
* This enzyme, characterized from the yeast Saccharomyces cerevisiae, methylates the the delta-nitrogen atom of arginine residues within proteins. Among its substrates are Arg67 of the ribosomal protein L12. cf. EC 2.1.1.319, type I protein arginine methyltransferase, EC 2.1.1.320, type II protein arginine methyltransferase, and EC 2.1.1.321, type III protein arginine methyltransferase.

Orthologs
* type IV protein arginine methyltransferase (RMT2, K18477): budding yeast RMT2; Arabidopsis AT5G65860

History
* EC 2.1.1.322 created 2015

References
* Niewmierzycka A and Clarke S. S-Adenosylmethionine-dependent methylation in Saccharomyces cerevisiae. Identification of a novel protein arginine methyltransferase. J Biol Chem 274:814-24 (1999) PMID:9873020
* Chern MK et al. Yeast ribosomal protein L12 is a substrate of protein-arginine methyltransferase  2. J Biol Chem 277:15345-53 (2002) PMID:11856739
* Olsson I et al. The arginine methyltransferase Rmt2 is enriched in the nucleus and co-purifies with the nuclear porins Nup49, Nup57 and Nup100. Exp Cell Res 313:1778-89 (2007) PMID:17448464
